References for The Epstein Barr Virus (Human Herpes Virus 4) Gp42 (Gp42) Family (TC 1.G.21)

Feng, D. and R. Jia. (2016). [Molecular Mechanism of Glycoprotein-induced Cell-Cell Fusion of Herpesviruses]. Bing Du Xue Bao 32: 101-107.
Hanč, P., O. Schulz, H. Fischbach, S.R. Martin, S. Kjær, and C. Reis E Sousa. (2016). A pH- and ionic strength-dependent conformational change in the neck region regulates DNGR-1 function in dendritic cells. EMBO. J. [Epub: Ahead of Print]